Reactions recorded in HMDB (Homo sapiens)

2-(2,4-dihydroxyphenyl)-3-(3,7-dimethylocta-2,6-dien-1-yl)-5,7-dihydroxy-6-(3-methylbut-2-en-1-yl)-3,4-dihydro-2H-1-benzopyran-4-one = 6-{[2-(2,4-dihydroxyphenyl)-3-(3,7-dimethylocta-2,6-dien-1-yl)-5-hydroxy-6-(3-methylbut-2-en-1-yl)-4-oxo-3,4-dihydro-2H-1-benzopyran-7-yl]oxy}-3,4,5-trihydroxyoxane-2-carboxylic acid
2-(2,4-dihydroxyphenyl)-3-(3,7-dimethylocta-2,6-dien-1-yl)-5,7-dihydroxy-6-(3-methylbut-2-en-1-yl)-3,4-dihydro-2H-1-benzopyran-4-one = 6-{[2-(2,4-dihydroxyphenyl)-3-(3,7-dimethylocta-2,6-dien-1-yl)-7-hydroxy-6-(3-methylbut-2-en-1-yl)-4-oxo-3,4-dihydro-2H-1-benzopyran-5-yl]oxy}-3,4,5-trihydroxyoxane-2-carboxylic acid
2-(2,4-dihydroxyphenyl)-3-(3,7-dimethylocta-2,6-dien-1-yl)-5,7-dihydroxy-6-(4-hydroxy-3-methylbut-2-en-1-yl)-3,4-dihydro-2H-1-benzopyran-4-one = 6-{4-[3-(3,7-dimethylocta-2,6-dien-1-yl)-5,7-dihydroxy-6-(4-hydroxy-3-methylbut-2-en-1-yl)-4-oxo-3,4-dihydro-2H-1-benzopyran-2-yl]-3-hydroxyphenoxy}-3,4,5-trihydroxyoxane-2-carboxylic acid
2-(2,4-dihydroxyphenyl)-3-(3,7-dimethylocta-2,6-dien-1-yl)-5,7-dihydroxy-6-(4-hydroxy-3-methylbut-2-en-1-yl)-3,4-dihydro-2H-1-benzopyran-4-one = 6-{2-[3-(3,7-dimethylocta-2,6-dien-1-yl)-5,7-dihydroxy-6-(4-hydroxy-3-methylbut-2-en-1-yl)-4-oxo-3,4-dihydro-2H-1-benzopyran-2-yl]-5-hydroxyphenoxy}-3,4,5-trihydroxyoxane-2-carboxylic acid
2-(2,4-dihydroxyphenyl)-3-(3,7-dimethylocta-2,6-dien-1-yl)-5,7-dihydroxy-6-(4-hydroxy-3-methylbut-2-en-1-yl)-3,4-dihydro-2H-1-benzopyran-4-one = 6-{[2-(2,4-dihydroxyphenyl)-3-(3,7-dimethylocta-2,6-dien-1-yl)-5-hydroxy-6-(4-hydroxy-3-methylbut-2-en-1-yl)-4-oxo-3,4-dihydro-2H-1-benzopyran-7-yl]oxy}-3,4,5-trihydroxyoxane-2-carboxylic acid
2-(2,4-dihydroxyphenyl)-3-(3,7-dimethylocta-2,6-dien-1-yl)-5,7-dihydroxy-6-(4-hydroxy-3-methylbut-2-en-1-yl)-3,4-dihydro-2H-1-benzopyran-4-one = 6-{[2-(2,4-dihydroxyphenyl)-3-(3,7-dimethylocta-2,6-dien-1-yl)-7-hydroxy-6-(4-hydroxy-3-methylbut-2-en-1-yl)-4-oxo-3,4-dihydro-2H-1-benzopyran-5-yl]oxy}-3,4,5-trihydroxyoxane-2-carboxylic acid
2-(2,4-dihydroxyphenyl)-3-(3,7-dimethylocta-2,6-dien-1-yl)-5,7-dihydroxy-6-(4-hydroxy-3-methylbut-2-en-1-yl)-3,4-dihydro-2H-1-benzopyran-4-one = ({4-[2-(2,4-dihydroxyphenyl)-3-(3,7-dimethylocta-2,6-dien-1-yl)-5,7-dihydroxy-4-oxo-3,4-dihydro-2H-1-benzopyran-6-yl]-2-methylbut-2-en-1-yl}oxy)sulfonic acid
2-(2,4-dihydroxyphenyl)-5,7-dihydroxy-3-(4-hydroxy-3,7-dimethylocta-2,6-dien-1-yl)-6-(3-methylbut-2-en-1-yl)-3,4-dihydro-2H-1-benzopyran-4-one = 6-{4-[5,7-dihydroxy-3-(4-hydroxy-3,7-dimethylocta-2,6-dien-1-yl)-6-(3-methylbut-2-en-1-yl)-4-oxo-3,4-dihydro-2H-1-benzopyran-2-yl]-3-hydroxyphenoxy}-3,4,5-trihydroxyoxane-2-carboxylic acid
2-(2,4-dihydroxyphenyl)-5,7-dihydroxy-3-(4-hydroxy-3,7-dimethylocta-2,6-dien-1-yl)-6-(3-methylbut-2-en-1-yl)-3,4-dihydro-2H-1-benzopyran-4-one = 6-{2-[5,7-dihydroxy-3-(4-hydroxy-3,7-dimethylocta-2,6-dien-1-yl)-6-(3-methylbut-2-en-1-yl)-4-oxo-3,4-dihydro-2H-1-benzopyran-2-yl]-5-hydroxyphenoxy}-3,4,5-trihydroxyoxane-2-carboxylic acid
2-(2,4-dihydroxyphenyl)-5,7-dihydroxy-3-(4-hydroxy-3,7-dimethylocta-2,6-dien-1-yl)-6-(3-methylbut-2-en-1-yl)-3,4-dihydro-2H-1-benzopyran-4-one = 6-{[2-(2,4-dihydroxyphenyl)-5-hydroxy-3-(4-hydroxy-3,7-dimethylocta-2,6-dien-1-yl)-6-(3-methylbut-2-en-1-yl)-4-oxo-3,4-dihydro-2H-1-benzopyran-7-yl]oxy}-3,4,5-trihydroxyoxane-2-carboxylic acid
2-(2,4-dihydroxyphenyl)-5,7-dihydroxy-3-(4-hydroxy-3,7-dimethylocta-2,6-dien-1-yl)-6-(3-methylbut-2-en-1-yl)-3,4-dihydro-2H-1-benzopyran-4-one = 6-{[2-(2,4-dihydroxyphenyl)-7-hydroxy-3-(4-hydroxy-3,7-dimethylocta-2,6-dien-1-yl)-6-(3-methylbut-2-en-1-yl)-4-oxo-3,4-dihydro-2H-1-benzopyran-5-yl]oxy}-3,4,5-trihydroxyoxane-2-carboxylic acid
2-(2,4-dihydroxyphenyl)-5,7-dihydroxy-3-(4-hydroxy-3,7-dimethylocta-2,6-dien-1-yl)-6-(3-methylbut-2-en-1-yl)-3,4-dihydro-2H-1-benzopyran-4-one = ({1-[2-(2,4-dihydroxyphenyl)-5,7-dihydroxy-6-(3-methylbut-2-en-1-yl)-4-oxo-3,4-dihydro-2H-1-benzopyran-3-yl]-3,7-dimethylocta-2,6-dien-4-yl}oxy)sulfonic acid
2-(2,4-dihydroxyphenyl)-5,7-dihydroxy-3-[4-hydroxy-3-(4-methylpent-3-en-1-yl)but-2-en-1-yl]-6-(3-methylbut-2-en-1-yl)-3,4-dihydro-2H-1-benzopyran-4-one = 6-(4-{5,7-dihydroxy-3-[(2Z)-4-hydroxy-3-(4-methylpent-3-en-1-yl)but-2-en-1-yl]-6-(3-methylbut-2-en-1-yl)-4-oxo-3,4-dihydro-2H-1-benzopyran-2-yl}-3-hydroxyphenoxy)-3,4,5-trihydroxyoxane-2-carboxylic acid
2-(2,4-dihydroxyphenyl)-5,7-dihydroxy-3-[4-hydroxy-3-(4-methylpent-3-en-1-yl)but-2-en-1-yl]-6-(3-methylbut-2-en-1-yl)-3,4-dihydro-2H-1-benzopyran-4-one = 6-(2-{5,7-dihydroxy-3-[(2Z)-4-hydroxy-3-(4-methylpent-3-en-1-yl)but-2-en-1-yl]-6-(3-methylbut-2-en-1-yl)-4-oxo-3,4-dihydro-2H-1-benzopyran-2-yl}-5-hydroxyphenoxy)-3,4,5-trihydroxyoxane-2-carboxylic acid
2-(2,4-dihydroxyphenyl)-5,7-dihydroxy-3-[4-hydroxy-3-(4-methylpent-3-en-1-yl)but-2-en-1-yl]-6-(3-methylbut-2-en-1-yl)-3,4-dihydro-2H-1-benzopyran-4-one = 6-{[2-(2,4-dihydroxyphenyl)-5-hydroxy-3-[4-hydroxy-3-(4-methylpent-3-en-1-yl)but-2-en-1-yl]-6-(3-methylbut-2-en-1-yl)-4-oxo-3,4-dihydro-2H-1-benzopyran-7-yl]oxy}-3,4,5-trihydroxyoxane-2-carboxylic acid
2-(2,4-dihydroxyphenyl)-5,7-dihydroxy-3-[4-hydroxy-3-(4-methylpent-3-en-1-yl)but-2-en-1-yl]-6-(3-methylbut-2-en-1-yl)-3,4-dihydro-2H-1-benzopyran-4-one = 6-{[2-(2,4-dihydroxyphenyl)-7-hydroxy-3-[(2Z)-4-hydroxy-3-(4-methylpent-3-en-1-yl)but-2-en-1-yl]-6-(3-methylbut-2-en-1-yl)-4-oxo-3,4-dihydro-2H-1-benzopyran-5-yl]oxy}-3,4,5-trihydroxyoxane-2-carboxylic acid
2-(2,4-dihydroxyphenyl)-5,7-dihydroxy-3-[4-hydroxy-3-(4-methylpent-3-en-1-yl)but-2-en-1-yl]-6-(3-methylbut-2-en-1-yl)-3,4-dihydro-2H-1-benzopyran-4-one = [(2-{2-[2-(2,4-dihydroxyphenyl)-5,7-dihydroxy-6-(3-methylbut-2-en-1-yl)-4-oxo-3,4-dihydro-2H-1-benzopyran-3-yl]ethylidene}-6-methylhept-5-en-1-yl)oxy]sulfonic acid
2-(2,4-dihydroxyphenyl)-5,7-dihydroxy-3-(8-hydroxy-3,7-dimethylocta-2,6-dien-1-yl)-6-(3-methylbut-2-en-1-yl)-3,4-dihydro-2H-1-benzopyran-4-one = 6-{4-[5,7-dihydroxy-3-(8-hydroxy-3,7-dimethylocta-2,6-dien-1-yl)-6-(3-methylbut-2-en-1-yl)-4-oxo-3,4-dihydro-2H-1-benzopyran-2-yl]-3-hydroxyphenoxy}-3,4,5-trihydroxyoxane-2-carboxylic acid
2-(2,4-dihydroxyphenyl)-5,7-dihydroxy-3-(8-hydroxy-3,7-dimethylocta-2,6-dien-1-yl)-6-(3-methylbut-2-en-1-yl)-3,4-dihydro-2H-1-benzopyran-4-one = 6-{2-[5,7-dihydroxy-3-(8-hydroxy-3,7-dimethylocta-2,6-dien-1-yl)-6-(3-methylbut-2-en-1-yl)-4-oxo-3,4-dihydro-2H-1-benzopyran-2-yl]-5-hydroxyphenoxy}-3,4,5-trihydroxyoxane-2-carboxylic acid
2-(2,4-dihydroxyphenyl)-5,7-dihydroxy-3-(8-hydroxy-3,7-dimethylocta-2,6-dien-1-yl)-6-(3-methylbut-2-en-1-yl)-3,4-dihydro-2H-1-benzopyran-4-one = 6-{[2-(2,4-dihydroxyphenyl)-5-hydroxy-3-(8-hydroxy-3,7-dimethylocta-2,6-dien-1-yl)-6-(3-methylbut-2-en-1-yl)-4-oxo-3,4-dihydro-2H-1-benzopyran-7-yl]oxy}-3,4,5-trihydroxyoxane-2-carboxylic acid
2-(2,4-dihydroxyphenyl)-5,7-dihydroxy-3-(8-hydroxy-3,7-dimethylocta-2,6-dien-1-yl)-6-(3-methylbut-2-en-1-yl)-3,4-dihydro-2H-1-benzopyran-4-one = 6-{[2-(2,4-dihydroxyphenyl)-7-hydroxy-3-(8-hydroxy-3,7-dimethylocta-2,6-dien-1-yl)-6-(3-methylbut-2-en-1-yl)-4-oxo-3,4-dihydro-2H-1-benzopyran-5-yl]oxy}-3,4,5-trihydroxyoxane-2-carboxylic acid
2-(2,4-dihydroxyphenyl)-5,7-dihydroxy-3-(8-hydroxy-3,7-dimethylocta-2,6-dien-1-yl)-6-(3-methylbut-2-en-1-yl)-3,4-dihydro-2H-1-benzopyran-4-one = ({8-[2-(2,4-dihydroxyphenyl)-5,7-dihydroxy-6-(3-methylbut-2-en-1-yl)-4-oxo-3,4-dihydro-2H-1-benzopyran-3-yl]-2,6-dimethylocta-2,6-dien-1-yl}oxy)sulfonic acid
2-(2,4-dihydroxyphenyl)-5,7-dihydroxy-3-[(6E)-8-hydroxy-3,7-dimethylocta-2,6-dien-1-yl]-6-(3-methylbut-2-en-1-yl)-3,4-dihydro-2H-1-benzopyran-4-one = 6-(4-{5,7-dihydroxy-3-[(6E)-8-hydroxy-3,7-dimethylocta-2,6-dien-1-yl]-6-(3-methylbut-2-en-1-yl)-4-oxo-3,4-dihydro-2H-1-benzopyran-2-yl}-3-hydroxyphenoxy)-3,4,5-trihydroxyoxane-2-carboxylic acid
2-(2,4-dihydroxyphenyl)-5,7-dihydroxy-3-[(6E)-8-hydroxy-3,7-dimethylocta-2,6-dien-1-yl]-6-(3-methylbut-2-en-1-yl)-3,4-dihydro-2H-1-benzopyran-4-one = 6-(2-{5,7-dihydroxy-3-[(6E)-8-hydroxy-3,7-dimethylocta-2,6-dien-1-yl]-6-(3-methylbut-2-en-1-yl)-4-oxo-3,4-dihydro-2H-1-benzopyran-2-yl}-5-hydroxyphenoxy)-3,4,5-trihydroxyoxane-2-carboxylic acid
2-(2,4-dihydroxyphenyl)-5,7-dihydroxy-3-[(6E)-8-hydroxy-3,7-dimethylocta-2,6-dien-1-yl]-6-(3-methylbut-2-en-1-yl)-3,4-dihydro-2H-1-benzopyran-4-one = 6-{[2-(2,4-dihydroxyphenyl)-5-hydroxy-3-[(6E)-8-hydroxy-3,7-dimethylocta-2,6-dien-1-yl]-6-(3-methylbut-2-en-1-yl)-4-oxo-3,4-dihydro-2H-1-benzopyran-7-yl]oxy}-3,4,5-trihydroxyoxane-2-carboxylic acid
2-(2,4-dihydroxyphenyl)-5,7-dihydroxy-3-[(6E)-8-hydroxy-3,7-dimethylocta-2,6-dien-1-yl]-6-(3-methylbut-2-en-1-yl)-3,4-dihydro-2H-1-benzopyran-4-one = 6-{[2-(2,4-dihydroxyphenyl)-7-hydroxy-3-[(6E)-8-hydroxy-3,7-dimethylocta-2,6-dien-1-yl]-6-(3-methylbut-2-en-1-yl)-4-oxo-3,4-dihydro-2H-1-benzopyran-5-yl]oxy}-3,4,5-trihydroxyoxane-2-carboxylic acid
2-(2,4-dihydroxyphenyl)-5,7-dihydroxy-3-[(6E)-8-hydroxy-3,7-dimethylocta-2,6-dien-1-yl]-6-(3-methylbut-2-en-1-yl)-3,4-dihydro-2H-1-benzopyran-4-one = {[(2E)-8-[2-(2,4-dihydroxyphenyl)-5,7-dihydroxy-6-(3-methylbut-2-en-1-yl)-4-oxo-3,4-dihydro-2H-1-benzopyran-3-yl]-2,6-dimethylocta-2,6-dien-1-yl]oxy}sulfonic acid
2-(2,4-dihydroxyphenyl)-5,7-dihydroxy-3-(5-hydroxy-3,7-dimethylocta-2,6-dien-1-yl)-6-(3-methylbut-2-en-1-yl)-3,4-dihydro-2H-1-benzopyran-4-one = 6-{4-[5,7-dihydroxy-3-(5-hydroxy-3,7-dimethylocta-2,6-dien-1-yl)-6-(3-methylbut-2-en-1-yl)-4-oxo-3,4-dihydro-2H-1-benzopyran-2-yl]-3-hydroxyphenoxy}-3,4,5-trihydroxyoxane-2-carboxylic acid
2-(2,4-dihydroxyphenyl)-5,7-dihydroxy-3-(5-hydroxy-3,7-dimethylocta-2,6-dien-1-yl)-6-(3-methylbut-2-en-1-yl)-3,4-dihydro-2H-1-benzopyran-4-one = 6-{2-[5,7-dihydroxy-3-(5-hydroxy-3,7-dimethylocta-2,6-dien-1-yl)-6-(3-methylbut-2-en-1-yl)-4-oxo-3,4-dihydro-2H-1-benzopyran-2-yl]-5-hydroxyphenoxy}-3,4,5-trihydroxyoxane-2-carboxylic acid
2-(2,4-dihydroxyphenyl)-5,7-dihydroxy-3-(5-hydroxy-3,7-dimethylocta-2,6-dien-1-yl)-6-(3-methylbut-2-en-1-yl)-3,4-dihydro-2H-1-benzopyran-4-one = 6-{[2-(2,4-dihydroxyphenyl)-5-hydroxy-3-(5-hydroxy-3,7-dimethylocta-2,6-dien-1-yl)-6-(3-methylbut-2-en-1-yl)-4-oxo-3,4-dihydro-2H-1-benzopyran-7-yl]oxy}-3,4,5-trihydroxyoxane-2-carboxylic acid
2-(2,4-dihydroxyphenyl)-5,7-dihydroxy-3-(5-hydroxy-3,7-dimethylocta-2,6-dien-1-yl)-6-(3-methylbut-2-en-1-yl)-3,4-dihydro-2H-1-benzopyran-4-one = 6-{[2-(2,4-dihydroxyphenyl)-7-hydroxy-3-(5-hydroxy-3,7-dimethylocta-2,6-dien-1-yl)-6-(3-methylbut-2-en-1-yl)-4-oxo-3,4-dihydro-2H-1-benzopyran-5-yl]oxy}-3,4,5-trihydroxyoxane-2-carboxylic acid
2-(2,4-dihydroxyphenyl)-5,7-dihydroxy-3-(5-hydroxy-3,7-dimethylocta-2,6-dien-1-yl)-6-(3-methylbut-2-en-1-yl)-3,4-dihydro-2H-1-benzopyran-4-one = ({8-[2-(2,4-dihydroxyphenyl)-5,7-dihydroxy-6-(3-methylbut-2-en-1-yl)-4-oxo-3,4-dihydro-2H-1-benzopyran-3-yl]-2,6-dimethylocta-2,6-dien-4-yl}oxy)sulfonic acid
2-(2,4-dihydroxyphenyl)-3-(3,7-dimethylocta-2,6-dien-1-yl)-6-[(3,3-dimethyloxiran-2-yl)methyl]-5,7-dihydroxy-3,4-dihydro-2H-1-benzopyran-4-one = 6-{4-[3-(3,7-dimethylocta-2,6-dien-1-yl)-6-[(3,3-dimethyloxiran-2-yl)methyl]-5,7-dihydroxy-4-oxo-3,4-dihydro-2H-1-benzopyran-2-yl]-3-hydroxyphenoxy}-3,4,5-trihydroxyoxane-2-carboxylic acid
2-(2,4-dihydroxyphenyl)-3-(3,7-dimethylocta-2,6-dien-1-yl)-6-[(3,3-dimethyloxiran-2-yl)methyl]-5,7-dihydroxy-3,4-dihydro-2H-1-benzopyran-4-one = 6-{2-[3-(3,7-dimethylocta-2,6-dien-1-yl)-6-[(3,3-dimethyloxiran-2-yl)methyl]-5,7-dihydroxy-4-oxo-3,4-dihydro-2H-1-benzopyran-2-yl]-5-hydroxyphenoxy}-3,4,5-trihydroxyoxane-2-carboxylic acid
2-(2,4-dihydroxyphenyl)-3-(3,7-dimethylocta-2,6-dien-1-yl)-6-[(3,3-dimethyloxiran-2-yl)methyl]-5,7-dihydroxy-3,4-dihydro-2H-1-benzopyran-4-one = 6-{[2-(2,4-dihydroxyphenyl)-3-(3,7-dimethylocta-2,6-dien-1-yl)-6-[(3,3-dimethyloxiran-2-yl)methyl]-5-hydroxy-4-oxo-3,4-dihydro-2H-1-benzopyran-7-yl]oxy}-3,4,5-trihydroxyoxane-2-carboxylic acid
2-(2,4-dihydroxyphenyl)-3-(3,7-dimethylocta-2,6-dien-1-yl)-6-[(3,3-dimethyloxiran-2-yl)methyl]-5,7-dihydroxy-3,4-dihydro-2H-1-benzopyran-4-one = 6-{[2-(2,4-dihydroxyphenyl)-3-(3,7-dimethylocta-2,6-dien-1-yl)-6-[(3,3-dimethyloxiran-2-yl)methyl]-7-hydroxy-4-oxo-3,4-dihydro-2H-1-benzopyran-5-yl]oxy}-3,4,5-trihydroxyoxane-2-carboxylic acid
2-(2,4-dihydroxyphenyl)-5,7-dihydroxy-3-{[3-methyl-3-(4-methylpent-3-en-1-yl)oxiran-2-yl]methyl}-6-(3-methylbut-2-en-1-yl)-3,4-dihydro-2H-1-benzopyran-4-one = 6-[4-(5,7-dihydroxy-3-{[3-methyl-3-(4-methylpent-3-en-1-yl)oxiran-2-yl]methyl}-6-(3-methylbut-2-en-1-yl)-4-oxo-3,4-dihydro-2H-1-benzopyran-2-yl)-3-hydroxyphenoxy]-3,4,5-trihydroxyoxane-2-carboxylic acid
2-(2,4-dihydroxyphenyl)-5,7-dihydroxy-3-{[3-methyl-3-(4-methylpent-3-en-1-yl)oxiran-2-yl]methyl}-6-(3-methylbut-2-en-1-yl)-3,4-dihydro-2H-1-benzopyran-4-one = 6-[2-(5,7-dihydroxy-3-{[3-methyl-3-(4-methylpent-3-en-1-yl)oxiran-2-yl]methyl}-6-(3-methylbut-2-en-1-yl)-4-oxo-3,4-dihydro-2H-1-benzopyran-2-yl)-5-hydroxyphenoxy]-3,4,5-trihydroxyoxane-2-carboxylic acid
2-(2,4-dihydroxyphenyl)-5,7-dihydroxy-3-{[3-methyl-3-(4-methylpent-3-en-1-yl)oxiran-2-yl]methyl}-6-(3-methylbut-2-en-1-yl)-3,4-dihydro-2H-1-benzopyran-4-one = 6-{[2-(2,4-dihydroxyphenyl)-5-hydroxy-3-{[3-methyl-3-(4-methylpent-3-en-1-yl)oxiran-2-yl]methyl}-6-(3-methylbut-2-en-1-yl)-4-oxo-3,4-dihydro-2H-1-benzopyran-7-yl]oxy}-3,4,5-trihydroxyoxane-2-carboxylic acid
2-(2,4-dihydroxyphenyl)-5,7-dihydroxy-3-{[3-methyl-3-(4-methylpent-3-en-1-yl)oxiran-2-yl]methyl}-6-(3-methylbut-2-en-1-yl)-3,4-dihydro-2H-1-benzopyran-4-one = 6-{[2-(2,4-dihydroxyphenyl)-7-hydroxy-3-{[3-methyl-3-(4-methylpent-3-en-1-yl)oxiran-2-yl]methyl}-6-(3-methylbut-2-en-1-yl)-4-oxo-3,4-dihydro-2H-1-benzopyran-5-yl]oxy}-3,4,5-trihydroxyoxane-2-carboxylic acid
2-(2,4-dihydroxyphenyl)-3-[5-(3,3-dimethyloxiran-2-yl)-3-methylpent-2-en-1-yl]-5,7-dihydroxy-6-(3-methylbut-2-en-1-yl)-3,4-dihydro-2H-1-benzopyran-4-one = 6-(4-{3-[5-(3,3-dimethyloxiran-2-yl)-3-methylpent-2-en-1-yl]-5,7-dihydroxy-6-(3-methylbut-2-en-1-yl)-4-oxo-3,4-dihydro-2H-1-benzopyran-2-yl}-3-hydroxyphenoxy)-3,4,5-trihydroxyoxane-2-carboxylic acid
2-(2,4-dihydroxyphenyl)-3-[5-(3,3-dimethyloxiran-2-yl)-3-methylpent-2-en-1-yl]-5,7-dihydroxy-6-(3-methylbut-2-en-1-yl)-3,4-dihydro-2H-1-benzopyran-4-one = 6-(2-{3-[5-(3,3-dimethyloxiran-2-yl)-3-methylpent-2-en-1-yl]-5,7-dihydroxy-6-(3-methylbut-2-en-1-yl)-4-oxo-3,4-dihydro-2H-1-benzopyran-2-yl}-5-hydroxyphenoxy)-3,4,5-trihydroxyoxane-2-carboxylic acid
2-(2,4-dihydroxyphenyl)-3-[5-(3,3-dimethyloxiran-2-yl)-3-methylpent-2-en-1-yl]-5,7-dihydroxy-6-(3-methylbut-2-en-1-yl)-3,4-dihydro-2H-1-benzopyran-4-one = 6-{[2-(2,4-dihydroxyphenyl)-3-[5-(3,3-dimethyloxiran-2-yl)-3-methylpent-2-en-1-yl]-5-hydroxy-6-(3-methylbut-2-en-1-yl)-4-oxo-3,4-dihydro-2H-1-benzopyran-7-yl]oxy}-3,4,5-trihydroxyoxane-2-carboxylic acid
2-(2,4-dihydroxyphenyl)-3-[5-(3,3-dimethyloxiran-2-yl)-3-methylpent-2-en-1-yl]-5,7-dihydroxy-6-(3-methylbut-2-en-1-yl)-3,4-dihydro-2H-1-benzopyran-4-one = 6-{[2-(2,4-dihydroxyphenyl)-3-[5-(3,3-dimethyloxiran-2-yl)-3-methylpent-2-en-1-yl]-7-hydroxy-6-(3-methylbut-2-en-1-yl)-4-oxo-3,4-dihydro-2H-1-benzopyran-5-yl]oxy}-3,4,5-trihydroxyoxane-2-carboxylic acid
3-(3,7-dimethylocta-2,6-dien-1-yl)-5,7-dihydroxy-6-(3-methylbut-2-en-1-yl)-2-(2,4,5-trihydroxyphenyl)-3,4-dihydro-2H-1-benzopyran-4-one = 6-{5-[3-(3,7-dimethylocta-2,6-dien-1-yl)-5,7-dihydroxy-6-(3-methylbut-2-en-1-yl)-4-oxo-3,4-dihydro-2H-1-benzopyran-2-yl]-2,4-dihydroxyphenoxy}-3,4,5-trihydroxyoxane-2-carboxylic acid
3-(3,7-dimethylocta-2,6-dien-1-yl)-5,7-dihydroxy-6-(3-methylbut-2-en-1-yl)-2-(2,4,5-trihydroxyphenyl)-3,4-dihydro-2H-1-benzopyran-4-one = 6-{4-[3-(3,7-dimethylocta-2,6-dien-1-yl)-5,7-dihydroxy-6-(3-methylbut-2-en-1-yl)-4-oxo-3,4-dihydro-2H-1-benzopyran-2-yl]-2,5-dihydroxyphenoxy}-3,4,5-trihydroxyoxane-2-carboxylic acid
3-(3,7-dimethylocta-2,6-dien-1-yl)-5,7-dihydroxy-6-(3-methylbut-2-en-1-yl)-2-(2,4,5-trihydroxyphenyl)-3,4-dihydro-2H-1-benzopyran-4-one = 6-{2-[3-(3,7-dimethylocta-2,6-dien-1-yl)-5,7-dihydroxy-6-(3-methylbut-2-en-1-yl)-4-oxo-3,4-dihydro-2H-1-benzopyran-2-yl]-4,5-dihydroxyphenoxy}-3,4,5-trihydroxyoxane-2-carboxylic acid
3-(3,7-dimethylocta-2,6-dien-1-yl)-5,7-dihydroxy-6-(3-methylbut-2-en-1-yl)-2-(2,4,5-trihydroxyphenyl)-3,4-dihydro-2H-1-benzopyran-4-one = 6-{[3-(3,7-dimethylocta-2,6-dien-1-yl)-5-hydroxy-6-(3-methylbut-2-en-1-yl)-4-oxo-2-(2,4,5-trihydroxyphenyl)-3,4-dihydro-2H-1-benzopyran-7-yl]oxy}-3,4,5-trihydroxyoxane-2-carboxylic acid
3-(3,7-dimethylocta-2,6-dien-1-yl)-5,7-dihydroxy-6-(3-methylbut-2-en-1-yl)-2-(2,4,5-trihydroxyphenyl)-3,4-dihydro-2H-1-benzopyran-4-one = 6-{[3-(3,7-dimethylocta-2,6-dien-1-yl)-7-hydroxy-6-(3-methylbut-2-en-1-yl)-4-oxo-2-(2,4,5-trihydroxyphenyl)-3,4-dihydro-2H-1-benzopyran-5-yl]oxy}-3,4,5-trihydroxyoxane-2-carboxylic acid
3-(3,7-dimethylocta-2,6-dien-1-yl)-5,7-dihydroxy-6-(3-methylbut-2-en-1-yl)-2-(2,4,5-trihydroxyphenyl)-3,4-dihydro-2H-1-benzopyran-4-one = 2-(2,4-dihydroxy-5-methoxyphenyl)-3-(3,7-dimethylocta-2,6-dien-1-yl)-5,7-dihydroxy-6-(3-methylbut-2-en-1-yl)-3,4-dihydro-2H-1-benzopyran-4-one
2-(2,4-dihydroxyphenyl)-3-(3,7-dimethylocta-2,6-dien-1-yl)-5-hydroxy-8-(hydroxymethyl)-8-methyl-4H,8H-pyrano[3,2-g]chromen-4-one = 6-{4-[3-(3,7-dimethylocta-2,6-dien-1-yl)-5-hydroxy-8-(hydroxymethyl)-8-methyl-4-oxo-4H,8H-pyrano[3,2-g]chromen-2-yl]-3-hydroxyphenoxy}-3,4,5-trihydroxyoxane-2-carboxylic acid
2-(2,4-dihydroxyphenyl)-3-(3,7-dimethylocta-2,6-dien-1-yl)-5-hydroxy-8-(hydroxymethyl)-8-methyl-4H,8H-pyrano[3,2-g]chromen-4-one = 6-{2-[3-(3,7-dimethylocta-2,6-dien-1-yl)-5-hydroxy-8-(hydroxymethyl)-8-methyl-4-oxo-4H,8H-pyrano[3,2-g]chromen-2-yl]-5-hydroxyphenoxy}-3,4,5-trihydroxyoxane-2-carboxylic acid
2-(2,4-dihydroxyphenyl)-3-(3,7-dimethylocta-2,6-dien-1-yl)-5-hydroxy-8-(hydroxymethyl)-8-methyl-4H,8H-pyrano[3,2-g]chromen-4-one = 6-{[8-(2,4-dihydroxyphenyl)-7-(3,7-dimethylocta-2,6-dien-1-yl)-2-(hydroxymethyl)-2-methyl-6-oxo-2H,6H-pyrano[3,2-g]chromen-5-yl]oxy}-3,4,5-trihydroxyoxane-2-carboxylic acid
2-(2,4-dihydroxyphenyl)-3-(3,7-dimethylocta-2,6-dien-1-yl)-5-hydroxy-8-(hydroxymethyl)-8-methyl-4H,8H-pyrano[3,2-g]chromen-4-one = {[8-(2,4-dihydroxyphenyl)-7-(3,7-dimethylocta-2,6-dien-1-yl)-5-hydroxy-2-methyl-6-oxo-2H,6H-pyrano[3,2-g]chromen-2-yl]methoxy}sulfonic acid
3-(3,7-dimethylocta-2,6-dien-1-yl)-5-hydroxy-8,8-dimethyl-2-(2,4,5-trihydroxyphenyl)-4H,8H-pyrano[3,2-g]chromen-4-one = 6-{5-[3-(3,7-dimethylocta-2,6-dien-1-yl)-5-hydroxy-8,8-dimethyl-4-oxo-4H,8H-pyrano[3,2-g]chromen-2-yl]-2,4-dihydroxyphenoxy}-3,4,5-trihydroxyoxane-2-carboxylic acid
3-(3,7-dimethylocta-2,6-dien-1-yl)-5-hydroxy-8,8-dimethyl-2-(2,4,5-trihydroxyphenyl)-4H,8H-pyrano[3,2-g]chromen-4-one = 6-{4-[3-(3,7-dimethylocta-2,6-dien-1-yl)-5-hydroxy-8,8-dimethyl-4-oxo-4H,8H-pyrano[3,2-g]chromen-2-yl]-2,5-dihydroxyphenoxy}-3,4,5-trihydroxyoxane-2-carboxylic acid
3-(3,7-dimethylocta-2,6-dien-1-yl)-5-hydroxy-8,8-dimethyl-2-(2,4,5-trihydroxyphenyl)-4H,8H-pyrano[3,2-g]chromen-4-one = 6-{2-[3-(3,7-dimethylocta-2,6-dien-1-yl)-5-hydroxy-8,8-dimethyl-4-oxo-4H,8H-pyrano[3,2-g]chromen-2-yl]-4,5-dihydroxyphenoxy}-3,4,5-trihydroxyoxane-2-carboxylic acid
3-(3,7-dimethylocta-2,6-dien-1-yl)-5-hydroxy-8,8-dimethyl-2-(2,4,5-trihydroxyphenyl)-4H,8H-pyrano[3,2-g]chromen-4-one = 6-{[7-(3,7-dimethylocta-2,6-dien-1-yl)-2,2-dimethyl-6-oxo-8-(2,4,5-trihydroxyphenyl)-2H,6H-pyrano[3,2-g]chromen-5-yl]oxy}-3,4,5-trihydroxyoxane-2-carboxylic acid
3-(3,7-dimethylocta-2,6-dien-1-yl)-5-hydroxy-8,8-dimethyl-2-(2,4,5-trihydroxyphenyl)-4H,8H-pyrano[3,2-g]chromen-4-one = 2-(2,4-dihydroxy-5-methoxyphenyl)-3-(3,7-dimethylocta-2,6-dien-1-yl)-5-hydroxy-8,8-dimethyl-4H,8H-pyrano[3,2-g]chromen-4-one
3-(3,7-dimethylocta-2,6-dien-1-yl)-5-hydroxy-8,8-dimethyl-2-(2,3,4-trihydroxyphenyl)-4H,8H-pyrano[3,2-g]chromen-4-one = 6-{3-[3-(3,7-dimethylocta-2,6-dien-1-yl)-5-hydroxy-8,8-dimethyl-4-oxo-4H,8H-pyrano[3,2-g]chromen-2-yl]-2,6-dihydroxyphenoxy}-3,4,5-trihydroxyoxane-2-carboxylic acid